A KEGG ortholog group

Pathways:
* Exopolysaccharide biosynthesis (map00543)

The ortholog described above: exopolysaccharide acyltransferase PssR
KEGG ortholog K25912
Symbol: pssR
